cytidine(34) in elongator tRNA(Met) (cpd42067) in ModelSEED biochemistry

Consumed in:
- H2O + ATP + Acetyl-CoA + cytidine(34) in elongator tRNA(Met) <=> ADP + Phosphate + CoA + H+ + N(4)-acetylcytidine(34) in elongator tRNA(Met) (rxn51794)
- Acetyl adenylate + cytidine(34) in elongator tRNA(Met) <=> AMP + H+ + N(4)-acetylcytidine(34) in elongator tRNA(Met) (rxn54417)
- ATP + Acetate + cytidine(34) in elongator tRNA(Met) <=> PPi + AMP + N(4)-acetylcytidine(34) in elongator tRNA(Met) (rxn54418)